Curated chemical-gene interactions, Comparative Toxicogenomics Database
Organism: Salmo salar

The compound results in decreased expression of protein:
- ACTB, GAPDH, HPX, HSP90AB1, HSPD1, SERPINA7, VPS29 (PMID 22265609)

The compound results in increased expression of protein:
- ATP5F1B, GPX2, LGALS2 (PMID 22265609)

The compound results in decreased expression of mRNA:
- ACOX, GAPDH (PMID 22265609)

Compound: methylmercuric chloride (MeSH C004925)
